SMIM6 (Homo sapiens): relations recorded in Comparative Toxicogenomics Database

SMIM6 is affected by 17alpha-ethynylestradiol [PMID 26865667]; N(alpha)-methyl-L-tryptophan [PMID 31054353]; O-methyleugenol [PMID 32234424]; aflatoxin B1 [PMID 27153756]; benzo[a]pyrene [PMID 27901495]; cyclosporin A [PMID 25562108]; genistein [PMID 26865667]; sodium arsenite [PMID 29301061]; triclosan [PMID 30510588]; valproic acid [PMID 29154799].